Organism: Homo sapiens
Type: enzyme
Location: Mitochondrion inner membrane
General function: Involved in cytochrome-c oxidase activity
Specific function: This protein is one of the nuclear-coded polypeptide chains of cytochrome c oxidase, the terminal oxidase in mitochondrial electron transport
Domains: COX8 (PF02285)

## Associated metabolites
Oxygen; Water; Cholic acid (PMID 10592235)

## Gene Ontology
Function: cytochrome-c oxidase activity; heme-copper terminal oxidase activity; oxidoreductase activity; catalytic activity

## References
PMID 15489334, PMID 2543673, PMID 2847943

Protein: Cytochrome c oxidase subunit 8A, mitochondrial (gene COX8A, UniProt P10176, HMDBP03270, locus 11q12-q13); also called Cytochrome c oxidase polypeptide VIII-liver/heart, Cytochrome c oxidase subunit 8-2